Pathway: glycolysis
Organism: Pseudomonas paraeruginosa (strain DSM 24068 / PA7) (Pseudomonas aeruginosa (strain PA7))

Class: Carbohydrate degradation

Sub-pathway: D-glyceraldehyde 3-phosphate and glycerone phosphate from D-glucose
Step 2 of 4: Glucose-6-phosphate isomerase, gene pgi (PSPA7_5449), UniProt A6VCI8, EC 5.3.1.9
  alpha-D-glucose 6-phosphate = beta-D-fructose 6-phosphate [RHEA:11816]
  Location: Cytoplasm
  Evidence for the pathway: by sequence model

Sub-pathway: D-glyceraldehyde 3-phosphate from glycerone phosphate
Step 1 of 1: Triosephosphate isomerase, gene tpiA (PSPA7_5468), UniProt A6VCK5, EC 5.3.1.1
  D-glyceraldehyde 3-phosphate = dihydroxyacetone phosphate [RHEA:18585]
  Location: Cytoplasm
  Function: Involved in the gluconeogenesis. Catalyzes stereospecifically the conversion of dihydroxyacetone phosphate (DHAP) to D-glyceraldehyde-3-phosphate (G3P).
  Evidence for the pathway: by sequence model

Sub-pathway: pyruvate from D-glyceraldehyde 3-phosphate
Step 2 of 5: Phosphoglycerate kinase, gene pgk (PSPA7_0655), UniProt A6UZ15, EC 2.7.2.3
  (2R)-3-phosphoglycerate + ATP = (2R)-3-phospho-glyceroyl phosphate + ADP [RHEA:14801]
  Location: Cytoplasm
  Evidence for the pathway: by sequence model
Step 3 of 5: 2,3-bisphosphoglycerate-independent phosphoglycerate mutase, gene gpmI (PSPA7_5865), UniProt A6VDP9, EC 5.4.2.12
  (2R)-2-phosphoglycerate = (2R)-3-phosphoglycerate [RHEA:15901]
  Cofactors: Mn(2+)
  Function: Catalyzes the interconversion of 2-phosphoglycerate and 3-phosphoglycerate.
  Evidence for the pathway: by sequence model
Step 4 of 5: Enolase, gene eno (PSPA7_1504), UniProt A6V1F3, EC 4.2.1.11
  (2R)-2-phosphoglycerate = phosphoenolpyruvate + H2O [RHEA:10164]
  Cofactors: Mg(2+)
  Location: Cytoplasm. Secreted. Cell surface
  Evidence for the pathway: by sequence model
